# hsa-miR-3616-5p

Organism: Homo sapiens
Source: miRTarBase
Content: experimentally tested microRNA to target interactions; genes are those of the organism named

Weak evidence from HITS-CLIP, PMID 19536157 (5):
- C3orf18 (chromosome 3 open reading frame 18)
- MOGAT1 (monoacylglycerol O-acyltransferase 1)
- MED8 (mediator complex subunit 8)
- FKTN (fukutin)
- ANKRD6 (ankyrin repeat domain 6)

Weak evidence from HITS-CLIP, PMID 23313552 (2):
ARID5B, RABGEF1

Weak evidence from HITS-CLIP, PMID 23824327 (9):
- MARK1 (microtubule affinity regulating kinase 1)
- ZNF106 (zinc finger protein 106)
- MAPKAPK5 (MAPK activated protein kinase 5)
- PITPNB (phosphatidylinositol transfer protein beta)
- FBXL4 (F-box and leucine rich repeat protein 4)
- PCP4L1 (Purkinje cell protein 4 like 1)
- RAB13 (RAB13, member RAS oncogene family)
- MYO5A (myosin VA)
- KAT6B (lysine acetyltransferase 6B)

Weak evidence from HITS-CLIP, PMID 27418678 (3):
- CNTF (ciliary neurotrophic factor)
- GLRA2 (glycine receptor alpha 2)
- LDHA (lactate dehydrogenase A)

Weak evidence from PAR-CLIP, PMID 20371350 (10):
- RBM23 (RNA binding motif protein 23)
- SOX4 (SRY-box transcription factor 4)
- GLO1 (glyoxalase I)
- E2F3 (E2F transcription factor 3)
- HIPK1 (homeodomain interacting protein kinase 1)
- SYT9 (synaptotagmin 9)
- HNRNPA0 (heterogeneous nuclear ribonucleoprotein A0)
- DCAF7 (DDB1 and CUL4 associated factor 7)
- RMI2 (RecQ mediated genome instability 2)
- ZNF322P1 (zinc finger protein 322 pseudogene 1)

Weak evidence from PAR-CLIP, PMID 21572407 (13):
ENPP4, PKN2, SIPA1L2, CTSE, FICD, STAM, ZNF460, TXLNA, FANCM, ARL8A, SGO1, GLCE, DCTPP1

Weak evidence from PAR-CLIP, PMID 22012620 (11):
- PIWIL2 (piwi like RNA-mediated gene silencing 2)
- PDIK1L (PDLIM1 interacting kinase 1 like)
- FOXH1 (forkhead box H1)
- BTBD1 (BTB domain containing 1)
- TBCEL (tubulin folding cofactor E like)
- RAG1 (recombination activating 1)
- PEX13 (peroxisomal biogenesis factor 13)
- RAB32 (RAB32, member RAS oncogene family)
- PLEKHB2 (pleckstrin homology domain containing B2)
- EIF6 (eukaryotic translation initiation factor 6)
- ADARB2 (adenosine deaminase RNA specific B2 (inactive))

Weak evidence from PAR-CLIP, PMID 22100165 (27):
- PLXDC2 (plexin domain containing 2)
- ZNHIT3 (zinc finger HIT-type containing 3)
- BRCC3 (BRCA1/BRCA2-containing complex subunit 3)
- CLCN3 (Cl-/H+ antiporter 3)
- EPOP (elongin BC and polycomb repressive complex 2 associated protein)
- OAS2 (2'-5'-oligoadenylate synthetase 2)
- ZFAND4 (zinc finger AN1-type containing 4)
- CD200R1 (CD200 receptor 1)
- ADM (adrenomedullin)
- TNFAIP3 (TNF alpha induced protein 3)
- ZNF439 (zinc finger protein 439)
- ZNF264 (zinc finger protein 264)
- SLC45A4 (solute carrier family 45 member 4)
- PSG3 (pregnancy specific beta-1-glycoprotein 3)
- ZKSCAN5 (zinc finger with KRAB and SCAN domains 5)
- TRIQK (triple QxxK/R motif containing)
- PSG11 (pregnancy specific beta-1-glycoprotein 11)
- GPR107 (G protein-coupled receptor 107)
- STK17A (serine/threonine kinase 17a)
- HS3ST1 (heparan sulfate-glucosamine 3-sulfotransferase 1)
- DR1 (down-regulator of transcription 1)
- PGGT1B (protein geranylgeranyltransferase type I subunit beta)
- EHD3 (EH domain containing 3)
- PLCG1 (phospholipase C gamma 1)
- OR2D2 (olfactory receptor family 2 subfamily D member 2)
- BMPR1A (bone morphogenetic protein receptor type 1A)
- CANX (calnexin)

Weak evidence from PAR-CLIP, PMID 22291592 (2):
- MTR (5-methyltetrahydrofolate-homocysteine methyltransferase)
- XBP1P1 (X-box binding protein 1 pseudogene 1)

Weak evidence from PAR-CLIP, PMID 23446348 (10):
H2AC14, CPEB4, IFNGR1, RPP14, BTBD19, HNRNPF, PPIG, TXNIP, PHIP, VAV3

Weak evidence from PAR-CLIP, PMID 23592263 (9):
ADPRHL1 CLN8 DDN DYNLL1 LRRC58 PHF13 RAD23B RNF144B RXRB

Weak evidence from PAR-CLIP, PMID 24398324 (7):
- CAMSAP2 (calmodulin regulated spectrin associated protein family member 2)
- FNDC3A (fibronectin type III domain containing 3A)
- GPR137C (G protein-coupled receptor 137C)
- MAPK1 (mitogen-activated protein kinase 1)
- SMAD7 (SMAD family member 7)
- SMCR8 (SMCR8-C9orf72 complex subunit)
- ZCCHC3 (zinc finger CCHC-type containing 3)

Weak evidence from PAR-CLIP, PMID 26701625 (4):
- LARP1 (La ribonucleoprotein 1, translational regulator)
- DMTN (dematin actin binding protein)
- CPSF7 (cleavage and polyadenylation specific factor 7)
- SLC25A23 (solute carrier family 25 member 23)

Weak evidence from PAR-CLIP, PMID 27292025 (7):
ZNF18 ZBTB34 HCCS HCFC1 PCGF3 TMEM44 SACK1F
